A glycan

[Properties]
* Mass: 691.6
* Composition: (Gal)2 (GlcNAc)1 (LFuc)1

[Classification]
* Blood groups and carbohydrate antigens [br08110.html] > ABO blood group
* Glycan epitopes [br08111.html]

This glycan is Blood group B type 1.
KEGG glycan G00742
Also called: (Gal)2 (GlcNAc)1 (LFuc)1
